SLC30A5 (Homo sapiens): relations recorded in Comparative Toxicogenomics Database
Gene-to-gene relations here were derived automatically, often by joining two papers through a shared chemical. They need not mean that one gene acts on the other.

SLC30A5 catalyses a step that precedes the step catalysed by IL1A [PMID 2458983, 17234632].
SLC30A5 changes the state of A1BG [PMID 17234632, 23896426]; A2M [PMID 17234632, 23896426]; ADRB2 [PMID 11752207, 16567806, 17234632]; AGT [PMID 17234632, 23896426]; AHSG [PMID 17234632, 23896426]; ALB [PMID 17034863, 17234632, 23896426]; ALDOA [PMID 14534351, 17234632]; ALG2 [PMID 17234632, 18997320]; AMBP [PMID 17234632, 23896426]; APCS [PMID 17234632, 23896426]; APLP1 [PMID 17234632, 24855651]; APLP2 [PMID 17234632, 24855651]; APOA1 [PMID 17234632, 23896426]; APOA2 [PMID 17234632, 23896426]; APOA4 [PMID 17234632, 23896426]; APOB [PMID 17234632, 23896426]; APOE [PMID 17234632, 23896426]; APOL1 [PMID 17234632, 23896426]; APP [PMID 15699049, 16266835, 16325427, 16404590, 16648635, 16674922 and 4 more]; ARNT [PMID 11739637, 17234632]; ASPA [PMID 17027983, 17194761, 17234632]; ATXN3 [PMID 17234632, 17300980]; BDKRB1 [PMID 11880373, 17234632]; BID [PMID 16606632, 17234632]; C1QB [PMID 17234632, 23896426].
SLC30A5 changes the state of C1QC [PMID 17234632, 23896426]; C1R [PMID 17234632, 23896426]; C1S [PMID 17234632, 23896426]; C3 [PMID 17234632, 23896426]; C4B [PMID 17234632, 23896426]; C4BPA [PMID 17234632, 23896426]; C4BPB [PMID 17234632, 23896426]; C5 [PMID 17234632, 23896426]; C6 [PMID 17234632, 23896426]; C8A [PMID 17234632, 23896426]; C8B [PMID 17234632, 23896426]; C8G [PMID 17234632, 23896426]; CASP3 [PMID 16472982, 16799065, 17234632, 19887557, 29115570]; CASP9 [PMID 17234632, 29115570]; CCS [PMID 15736924, 17234632]; CDH1 [PMID 16844947, 17234632]; CFB [PMID 17234632, 23896426]; CFH [PMID 17234632, 23896426]; CFI [PMID 17234632, 23896426]; CLU [PMID 17234632, 23896426]; CP [PMID 17234632, 23896426]; CPN1 [PMID 17234632, 23896426]; CPN2 [PMID 17234632, 23896426]; CSNK2A1 [PMID 17234632, 22317921]; CTNNB1 [PMID 16844947, 17234632].
SLC30A5 changes the state of CXCL8 [PMID 16606632, 17234632, 30635848]; DCD [PMID 17234632, 23896426]; DSP [PMID 17234632, 23896426]; EEF1A1 [PMID 14534351, 17234632]; ENO1 [PMID 14534351, 17234632]; ESR1 [PMID 14640689, 17234632]; F12 [PMID 17234632, 23896426]; F13B [PMID 17234632, 23896426]; F2 [PMID 17234632, 23896426]; FCN3 [PMID 17234632, 23896426]; FGA [PMID 17234632, 23896426]; FN1 [PMID 17234632, 23896426]; GAPDH [PMID 14534351, 17234632]; GCLC [PMID 17234632]; GH1 [PMID 12915731, 17234632]; GLRA1 [PMID 16842826, 17234632]; GSN [PMID 17234632, 23896426]; HBA1 [PMID 17234632, 23896426]; HBA2 [PMID 17234632, 23896426]; HBB [PMID 17234632, 23896426]; HBEGF [PMID 12972402, 17234632]; HDAC1 [PMID 16439135, 17234632]; HDAC4 [PMID 16439135, 17234632]; HDAC8 [PMID 16681389, 17234632]; HIF1A [PMID 11739637, 17234632].
SLC30A5 changes the state of HMOX1 [PMID 17234632, 17244614]; HP [PMID 17234632, 23896426]; HPR [PMID 17234632, 23896426]; HPX [PMID 17234632, 23896426]; HRG [PMID 17234632, 23896426]; HRNR [PMID 17234632, 23896426]; HSF1 [PMID 16460681, 17234632, 17244614]; HSPA1A [PMID 16460681, 17234632, 17244614]; ICAM1 [PMID 16606632, 17234632]; IFNG [PMID 17150331, 17234632]; IGF1 [PMID 9648927, 17234632]; IGF1R [PMID 9648927, 17234632]; IGF2 [PMID 9648927, 17234632]; IGFALS [PMID 17234632, 23896426]; IGH [PMID 17234632, 23896426]; IGHA1 [PMID 17234632, 23896426]; IGHG1 [PMID 17234632, 23896426]; IGHG4 [PMID 17234632, 23896426]; IGHM [PMID 17234632, 23896426]; IGK [PMID 17234632, 23896426]; IGKV1-17 [PMID 17234632, 23896426]; IGKV3-20 [PMID 17234632, 23896426]; IGKV3D-15 [PMID 17234632, 23896426]; IGL [PMID 17234632, 23896426]; IGLV3-21 [PMID 17234632, 23896426].
SLC30A5 changes the state of IKBKB [PMID 17029595, 17234632]; IL10 [PMID 17150331, 17234632]; IL1B [PMID 2107032, 8980878, 9368606, 17234632]; IL3 [PMID 1530641, 17234632]; IL6 [PMID 16606632, 17234632]; IL6ST [PMID 16606632, 17234632]; INS [PMID 2669954, 9631292, 10521251, 11904301, 14704853, 16158220 and 6 more]; ITIH1 [PMID 17234632, 23896426]; ITIH2 [PMID 17234632, 23896426]; ITIH3 [PMID 17234632, 23896426]; ITIH4 [PMID 17234632, 23896426]; JCHAIN [PMID 17234632, 23896426]; JUP [PMID 17234632, 23896426]; KLK3 [PMID 17234632, 17253189]; KLKB1 [PMID 17234632, 23896426]; KNG1 [PMID 17234632, 23896426]; KRT1 [PMID 17234632, 23896426]; KRT10 [PMID 17234632, 23896426]; KRT14 [PMID 17234632, 23896426]; KRT16 [PMID 17234632, 23896426]; KRT2 [PMID 17234632, 23896426]; KRT5 [PMID 17234632, 23896426]; KRT6A [PMID 17234632, 23896426]; KRT9 [PMID 17234632, 23896426]; LATS1 [PMID 17234632, 35027733].
SLC30A5 changes the state of LATS2 [PMID 17234632, 35027733]; LBP [PMID 17234632, 23896426]; MDM2 [PMID 16965791, 17234632]; MDM4 [PMID 16965791, 17234632]; MGMT [PMID 12549918, 12974631, 17234632]; MID1 [PMID 16529770, 17234632]; MMP3 [PMID 12972402, 17234632]; MMP9 [PMID 16606632, 17137715, 17234632]; MT1A [PMID 10548558, 17234632, 20329713, 22242602]; MT2A [PMID 1459136, 11087412, 15698955, 16460681, 17224279, 17234632 and 1 more]; MT3 [PMID 11087412, 11994011, 12081484, 12220637, 12405537, 12911326 and 8 more]; MTF1 [PMID 1459136, 16460681, 17234632, 21883094]; NFKBIA [PMID 17029595, 17234632]; NME1 [PMID 14534351, 17234632]; ORM2 [PMID 17234632, 23896426]; P4HB [PMID 14534351, 17234632]; PARP1 [PMID 15966574, 16472982, 16799065, 17234632, 23377617, 24275069 and 5 more]; PDIA3 [PMID 14534351, 17234632]; PGLYRP2 [PMID 14506276, 17234632, 23896426]; PLG [PMID 17234632, 23896426]; PON1 [PMID 17234632, 23896426]; PRDX1 [PMID 14534351, 17234632]; PRLR [PMID 12915731, 17234632]; PSPH [PMID 14534351, 17234632]; PTK2 [PMID 12107073, 15966574, 17234632, 22523284, 23377617, 27488460 and 1 more].
SLC30A5 changes the state of PZP [PMID 17234632, 23896426]; S100A2 [PMID 17050004, 17234632, 17239974]; S100A7 [PMID 17234632, 23896426]; S100A8 [PMID 17050004, 17234632]; S100A9 [PMID 17050004, 17234632]; SELENOP [PMID 17234632, 23896426]; SEMG1 [PMID 16582407, 17234632]; SEMG2 [PMID 17234632, 17253189]; SERPINA1 [PMID 17234632, 23896426]; SERPINA3 [PMID 17234632, 23896426]; SERPINA4 [PMID 17234632, 23896426]; SERPINA5 [PMID 17234632, 17253189]; SERPINA6 [PMID 17234632, 23896426]; SERPIND1 [PMID 17234632, 23896426]; SHBG [PMID 17234632, 23896426]; SIVA1 [PMID 16683188, 17234632]; SLC15A1 [PMID 17234632, 21712612]; SLC39A7 [PMID 17234632, 22317921]; SLC5A1 [PMID 17234632, 20073493]; SOD1 [PMID 16583143, 17234632, 17888947, 19325915, 26694608]; SP1 [PMID 17234632, 20073493]; TF [PMID 17034863, 17234632, 23896426]; TNF [PMID 2107032, 8980878, 17234632, 22171008]; TNFAIP3 [PMID 17234632, 21035309]; TP53 [PMID 16768444, 16909841, 17234632, 17327663].
SLC30A5 changes the state of TP73 [PMID 17170001, 17234632]; TPI1 [PMID 14534351, 17234632]; TRAF1 [PMID 17234632, 21035309]; TTR [PMID 17234632, 17630783, 23896426]; TUFM [PMID 14534351, 17234632]; VEGFA [PMID 16606632, 17234632]; VTN [PMID 17234632, 23896426]; XPA [PMID 10783332, 15265038, 17234632, 17512921, 28552776].
SLC30A5 has its expression controlled by NOG [PMID 27188386].
SLC30A5 is affected by 2-methylcholine [PMID 21179406]; 2-palmitoylglycerol [PMID 37199045]; Arsenic [PMID 25304211]; CD437 [PMID 12958071]; Lactic Acid [PMID 30851411]; N,N,N',N'-tetrakis(2-pyridylmethyl)ethylenediamine [PMID 15276077, 17234632, 19720134]; Vitamin E [PMID 19244175]; Zinc deficiency [PMID 15753530, 19720134, 22171008]; actinomycin D [PMID 17234632]; benzo[a]pyrene diol epoxide I [PMID 19150397]; bisphenol A [PMID 31601247]; bisphenol F [PMID 31601247]; cadmium dichloride [PMID 23811327, 27647474, 33453195]; calcitriol [PMID 20089671]; cisplatin [PMID 30871063]; copper(II) sulfate [PMID 19549813]; cyclosporin A [PMID 20106945]; dorsomorphin [PMID 27188386]; doxorubicin [PMID 29803840]; fulvestrant [PMID 31601247]; hydrogen peroxide [PMID 20044591]; mercury dichloride [PMID 27188386]; ochratoxin A [PMID 19720134]; pentanal [PMID 26079696]; thimerosal [PMID 27188386].
SLC30A5 is affected by valproic acid [PMID 17292431, 23179753, 24935251, 25979313, 29154799]; zinc dichloride [PMID 17234632, 20392624].